Kcnn1 (MGI:MGI:1933993)
GO-CAM causal activity model. Organism: Mus musculus.

Annotated activities:
- Kcnn1 has calmodulin binding [direct assay: PMID 11267657]
- Kcnn1 has small conductance calcium-activated potassium channel activity [sequence orthology: PMID 11267657]
Other statements:
- Kcnn1 (located in cytoplasm) [direct assay: PMID 16055520]
- Kcnn1 (located in plasma membrane) [direct assay: PMID 16055520]